SynGO synapse annotation of Hspa8
Organism: Rattus norvegicus
Type: Gene Ontology causal activity model
Rationale: Fig.2: "Detection of HSP70 and Hsp40 in the PSD fractions prepared from various parts of the rat brain" - Hsp70 is present in synaptosomal preparations and is not particularly enriched in the PSD fraction. Fig.7: " Localization of HSP70 immunoreactivity in the synaptic areas at an electron microscopic level" - "Postsynaptic structures in the cerebral cortex and cerebellum were stained (Fig. 7). All or portions of PSDs in postsynaptic spines were stained. PSDs were immunoreactive but rather weak compared with regions of subsynaptic web. Postsynaptic structures of both axo-somatic and axo-dendritic synapses were positive for HSP70. Presynaptic terminals were also stained but less frequently than the postsynaptic structure (Fig. 7a). Either one of pre- or post-synaptic structure but not both of them in a single synapse was stained for HSP70. More than half of the synapses examined showed postsynaptic staining alone.". Experimental description: - "Subcellular fractions of the brain were obtained from Wistar rats 6 weeks old, unless otherwise stated " - "For immunohistochemical examination at the light microscopic level, brains from Wistar rats....For immunoelectron microscopy, tissues were fixed..."
Gene products: Hspa8

Annotated activities:
1. activity of Hspa8 [cell fractionation, electron microscopy, immunodetection assay, qualitative western immunoblotting: PMID 9878698]
   occurs in: presynapse (part of glutamatergic synapse (part of cerebellum)) [PMID 9878698]
2. activity of Hspa8 [cell fractionation, electron microscopy, immunodetection assay, qualitative western immunoblotting: PMID 9878698]
   occurs in: presynapse (part of glutamatergic synapse (part of cerebral cortex)) [PMID 9878698]